α-carotene biosynthesis

Source: MetaCyc pathway diagram

Processes:
1. all-trans-lycopene => δ-carotene
   catalysed by: lycopene ε-cyclase; lycopene ε cyclase [plastid]

Identifier: PWY-5946
